Pathway: L-arginine biosynthesis
Organism: Synechococcus sp. (strain CC9311)

Class: Amino-acid biosynthesis

Sub-pathway: L-arginine from L-ornithine and carbamoyl phosphate
Step 2 of 3: Argininosuccinate synthase, gene argG (sync_2928), UniProt Q0I607, EC 6.3.4.5
  L-citrulline + L-aspartate + ATP = 2-(N(omega)-L-arginino)succinate + AMP + diphosphate + H(+) [RHEA:10932]
  Location: Cytoplasm
  Evidence for the pathway: by sequence model
Step 3 of 3: Argininosuccinate lyase, gene argH (sync_0013), UniProt Q0IE70, EC 4.3.2.1
  2-(N(omega)-L-arginino)succinate = fumarate + L-arginine [RHEA:24020]
  Location: Cytoplasm
  Evidence for the pathway: by sequence model

Sub-pathway: N(2)-acetyl-L-ornithine from L-glutamate
Step 2 of 4: Acetylglutamate kinase, gene argB (sync_2029), UniProt Q0I8J0, EC 2.7.2.8
  N-acetyl-L-glutamate + ATP = N-acetyl-L-glutamyl 5-phosphate + ADP [RHEA:14629]
  Location: Cytoplasm
  Evidence for the pathway: by sequence model
